EPB41L4B
Organism: Homo sapiens
Identifier: Q9H329
Protein name: Band 4.1-like protein 4B

Regulation collected from pathway and interaction resources:
Signalling regulators without a cited paper, each inhibits EPB41L4B: PRKCI [KEGG]
AR (Androgen receptor) induces transcription of EPB41L4B [GOA, HTRIdb; PMID 14521927, 20610535]
ERG (Transcriptional regulator ERG) induces transcription of EPB41L4B [SIGNOR, TRRUST, DoRothEA confidence D; PMID 20860828]
hsa-miR-1-3p targets the mRNA of EPB41L4B [miRecords; PMID 15685193]

Intercellular roles and location: intracellular, intracellular intercellular related, tight junction